Organism: Homo sapiens
Source: CORUM
Cell line: HEK 293T cells
Purification: coimmunoprecipitation
Reference: PMID 16332960

Subunits (4):
- EP300 (EP300 lysine acetyltransferase): Histone acetyltransferase p300
- KAT2B (lysine acetyltransferase 2B): Histone acetyltransferase KAT2B
- TBX5 (T-box transcription factor 5): T-box transcription factor TBX5
- WWTR1 (WW domain containing transcription regulator 1): WW domain-containing transcription regulator protein 1

Complex: EP300-KAT2B-TBX5-WWTR1 complex
Synonyms: P300-PCAF-TBX5-TAZ complex
Functions: DNA-templated transcription
